Caption: Activated methyl pathway of B. burgdorferi. MetK synthesizes S-adenosylmethionine (SAM) from ATP and methionine. SAM then acts as a methyl donor for many metabolic steps, also producing the by-product S-adenosylhomocysteine (SAH). SAH is toxic, so Pfs cleaves that molecule to produce adenine and S-ribosylhomocysteine (SRH). SRH is nontoxic, and some bacterial species, such as the spirochete Treponema pallidum, end the pathway at this step. B. burgdorferi instead uses LuxS to cleave SRH into homocysteine and 4,5-dihydroxy-2,3-pentanedione (DPD). Biochemical and genetic analyses demonstrated that B. burgdorferi lacks the ability to further metabolize homocysteine (, ). DPD, also known as autoinducer-2 (AI-2), is secreted by B. burgdorferi into the environment ().
Paper: Apparent Role for Borrelia burgdorferi LuxS during Mammalian Infection. William K. Arnold, et al. Infect Immun. 2015 Apr;83(4):1347-1353. PMC4363420, F1
Pathway figure: Activated methyl pathway of B
